MNXR187758: reaction in the MetaNetX namespace

Reaction: diphosphate (MNXM11) + (+)-alpha-amorphene (MNXM818573) = (2E,6E)-farnesyl diphosphate (MNXM1363833)
Mass and charge balanced.
Compounds:
- diphosphate (MNXM11; chebi:33019), HO7P2, charge -3, SMILES [H]OP(=O)([O-])OP(=O)([O-])[O-]
- (+)-alpha-amorphene (MNXM818573; metacycM:CPD-20214), C15H24, charge 0, SMILES CC1=C[C@@H]2[C@H](CC1)C(C)=CC[C@@H]2C(C)C
- (2E,6E)-farnesyl diphosphate (MNXM1363833; chebi:175763), C15H25O7P2, charge -3, SMILES CC(C)=CCC/C(C)=C/CC/C(C)=C/COP(=O)([O-])OP(=O)([O-])[O-]
EC numbers: 4.2.3

The same reaction in each source database:
- MetaCyc RXN-18852: (2E,6E)-farnesyl diphosphate => (+)-alpha-amorphene + diphosphate
- ModelSEED rxn48009: Farnesyldiphosphate = PPi + H+ + (+)-alpha-amorphene
